Proteasomal dysfunction leads to Airway epithelial injury
Key event relationship 1837, AOP-Wiki
Upstream event: Proteasomal dysfunction
Downstream event: Airway epithelial injury

Part of:
- α-diketone-induced bronchiolitis obliterans (AOP 280)

Description:
The covalent binding of α-diketones with arginine residues can alter the functioning of proteins. When this interaction affects critical proteins, cellular functioning becomes compromised and might eventually lead to cell death.

Biological plausibility:
When critical proteins are affected by the binding of α-diketones the functioning of cells in the airway epithelium becomes compromised and these cells cannot perform their specific task or might eventually die. The damaged epithelium might become devoid of the most sensitive cell-types, might lose its barrier function or the airways might even become locally denuded from an epithelial layer.

Empirical evidence:
Inhalation of α-diketones by laboratory animals result in severe damage of the airway epithelium (Hubbs et al. 2012, Morgan et al. 2012, 2016). Also exposure of in vitro models of airway epithelium to α-diketones leads to a complete destruction of the epithelial layer (Zaccone et al. 2015, Foster et al. 2017).

Uncertainties and inconsistencies:
At present the sensitivity of the individual cell types of the airway epithelium upon exposure to α-diketones is largely unknown.

References:
Hubbs, A. F., Cumpston, A. M., Goldsmith, W. T., Battelli, L. A., Kashon, M.
L., Jackson, M. C., Frazer, D. G., Fedan, J. S., Goravanahally, M. P., Castranova, V., Kreiss, K., Willard, P. A., Friend, S., Schwegler-Berry, D., Fluharty, K. L., and Sriram, K. (2012). Respiratory and olfactory cytotoxicity of inhaled 2,3-pentanedione in Sprague-Dawley rats. Am J Pathol 181, 829–44.
Foster, M. W., Gwinn, W. M., Kelly, F. L., Brass, D. M., Valente, A. M., Moseley, M. A., … Palmer, S. M. (2017). Proteomic Analysis of Primary Human Airway Epithelial Cells Exposed to the Respiratory Toxicant Diacetyl. Journal of Proteome Research, 16(2), 538–549. https://doi.org/10.1021/acs.jproteome.6b00672
McGraw, M. D., Rioux, J. S., Garlick, R. B., Rancourt, R. C., White, C. W., & Veress, L. A. (2017). Impaired proliferation and differentiation of the conducting airway epithelium associated with bronchiolitis
obliterans after sulfur mustard inhalation injury in rats. Toxicological Sciences, 157(2), 399–409. https://doi.org/10.1093/toxsci/kfx057
Morgan, D. L., Jokinen, M. P., Johnson, C. L., Gwinn, W. M., Price, H. C., and
Flake, G. P. (2012). Bronchial fibrosis in rats exposed to 2,3-butanedione
and 2,3-pentanedione vapors. Toxicologist 126, 200.
Morgan, D. L., Jokinen, M. P., Johnson, C. L., Price, H. C., Gwinn, W. M., Bousquet, R. W., & Flake, G. P. (2016). Chemical Reactivity and Respiratory Toxicity of the alpha-Diketone Flavoring Agents: 2,3-Butanedione, 2,3-Pentanedione, and 2,3-Hexanedione. Toxicologic Pathology, 44(5), 763–783. https://doi.org/10.1177/0192623316638962
Flake, G. P., & Morgan, D. L. (2017). Pathology of diacetyl and 2,3-pentanedione airway lesions in a rat model of obliterative bronchiolitis. Toxicology, 388, 40–47. https://doi.org/10.1016/j.tox.2016.10.013
Zaccone, E. J., Goldsmith, W. T., Shimko, M. J., Wells, J. R., Schwegler-Berry, D., Willard, P. A., … Fedan, J. S. (2015). Diacetyl and 2,3-pentanedione exposure of human cultured airway epithelial cells: Ion transport effects and metabolism of butter flavoring agents. Toxicology and Applied Pharmacology, 289, 542–549. https://doi.org/10.1016/j.taap.2015.10.004